# Lysyl oxidase homolog 3 (gene LOXL3, UniProt Q9Z175, HMDBP13397); also called Lysyl oxidase-like protein 3, Lysyl oxidase-related protein 2

Organism: Mus musculus
EC: 1.4.3.-, 1.4.3.13
Specific function: Protein-lysine 6-oxidase that mediates the oxidation of peptidyl lysine residues to allysine in target proteins (PubMed:26954549). Catalyzes the post-translational oxidative deamination of peptidyl lysine residues in precursors of elastin and different types of collagens, a prerequisite in the formation of cross-links between collagens and elastin (PubMed:26307084). Required for somite boundary formation by catalyzing oxidation of fibronectin (FN1), enhancing integrin signaling in myofibers and their adhesion to the myotendinous junction (MTJ) (PubMed:26954549). Acts as a regulator of inflammatory response by inhibiting differentiation of naive CD4(+) T-cells into T-helper Th17 or regulatory T-cells (Treg): acts by interacting with STAT3 in the nucleus and catalyzing both deacetylation and oxidation of lysine residues on STAT3, leading to disrupt STAT3 dimerization and inhibit STAT3 transcription activity (PubMed:28065600). Oxidation of lysine residues to allysine on STAT3 preferentially takes place on lysine residues that are acetylated (By similarity). Also able to catalyze deacetylation of lysine residues on STAT3 (By similarity).
Domains: Lysyl_oxidase (PF01186), SRCR; (PF00530)

## Associated metabolites
Elastin

## Gene Ontology
Biological process: somite development; positive regulation of integrin-mediated signaling pathway; negative regulation of T-helper 17 cell lineage commitment; fibronectin fibril organization; peptidyl-lysine oxidation; epithelial to mesenchymal transition; spinal cord development; collagen fibril organization; palate development; lung development; inflammatory response; negative regulation of transcription, DNA-dependent
Cellular component: membrane; nucleus; extracellular space; extracellular region; cytoplasm
Molecular function: protein-lysine 6-oxidase activity; scavenger receptor activity; copper ion binding; fibronectin binding

## References
PMID 15489334, PMID 16141072, PMID 9927484, PMID 26307084, PMID 26954549, PMID 28065600, PMID 27645581